Dkc1: innate immunity interactions
Curated in InnateDB. Organism: Mus musculus.

Eed physically associates with Dkc1 (physical association). coimmunoprecipitation, stem cell, embryo, PMID 24457600